EC 4.2.1.154: tetracenomycin F2 cyclase

Reaction catalysed:
- tetracenomycin F2 + H(+) = tetracenomycin F1 + H2O
Comments:
- The enzyme is involved in biosynthesis of the anthracycline antibiotic tetracenomycin C by the bacterium Streptomyces glaucescens.
Class: Lyases (EC 4.-.-.-) > Carbon-oxygen lyases (EC 4.2.-.-) > Hydro-lyases (EC 4.2.1.-)
Rhea reactions: tetracenomycin F2 + H(+) = tetracenomycin F1 + H2O (RHEA:38851)
Pathways recorded on its proteins:
- Antibiotic biosynthesis; tetracenomycin C biosynthesis (1)

Swiss-Prot proteins (1 in 1 organisms):
- Streptomyces glaucescens: tcmI (P39890)
